Organism: Homo sapiens
Category: Drug Action

Summary
Metoprolol (also known as Lopressor) is a beta blocker (non-selective) that are used for treat high blood pressure or chest pain. Metoprolol bind to beta1-adrenergic receptors in heart and vascular smooth muscle to block the binding of other adrenergic neurotransmitters such as norepinephrine, which lead to decreased blood pressure, heart rate and cardiac output.

Proteins
Sodium/potassium-transporting ATPase subunit alpha-3 (ATP1A3, P13637); Ryanodine receptor 2 (RYR2, Q92736); ATP-binding cassette sub-family C member 8 (ABCC8, Q09428); Sodium channel protein type 5 subunit alpha (SCN5A, Q14524); ATPase, (Na+)/K+ transporting, beta 4 polypeptide (B7ZKV8); Sodium/potassium-transporting ATPase subunit gamma (FXYD2, P54710); Beta-1-syntrophin (SNTB1, Q13884); Troponin; ATP-binding cassette sub-family C member 9 (ABCC9, O60706); Sodium/potassium-transporting ATPase subunit beta-3 (ATP1B3, P54709); Potassium voltage-gated channel subfamily A member 5 (KCNA5, P22460); Disks large homolog 1 (DLG1, Q12959); Sarcoplasmic/endoplasmic reticulum calcium ATPase 2 (ATP2A2, P16615); Sodium/calcium exchanger 1 (SLC8A1, P32418); Inward rectifier potassium channel 2 (KCNJ2, P63252); Muscarinic acetylcholine receptor M2 (CHRM2, P08172); cAMP-dependent protein kinase catalytic subunit alpha (PRKACA, P17612); Sodium/potassium-transporting ATPase subunit beta-1 (ATP1B1, P05026); Sodium/potassium-transporting ATPase subunit beta-2 (ATP1B2, P14415); Voltage-dependent L-type calcium channel subunit alpha-1C (CACNA1C, Q13936); Potassium voltage-gated channel subfamily H member 2 (KCNH2, Q12809); Beta-2-syntrophin (SNTB2, Q13425); Alpha-1-syntrophin (SNTA1, Q13424); Potassium voltage-gated channel subfamily KQT member 1 (KCNQ1, P51787); Sodium/potassium-transporting ATPase subunit alpha-4 (ATP1A4, Q13733); Cardiac phospholamban (PLN, P26678); Potassium/sodium hyperpolarization-activated cyclic nucleotide-gated channel 4 (HCN4, Q9Y3Q4); Sodium/potassium-transporting ATPase subunit alpha-1 (ATP1A1, P05023); Voltage-dependent calcium channel subunit alpha-2/delta-2 (CACNA2D2, Q9NY47); Voltage-dependent T-type calcium channel subunit alpha-1G (CACNA1G, O43497); ATP-sensitive inward rectifier potassium channel 11 (KCNJ11, Q14654); Voltage-dependent T-type calcium channel subunit alpha-1H (CACNA1H, O95180); Voltage-dependent L-type calcium channel subunit beta-1 (CACNB1, Q02641); Beta-1 adrenergic receptor (ADRB1, P08588); cAMP-dependent protein kinase type I-alpha regulatory subunit (PRKAR1A, P10644); Potassium voltage-gated channel subfamily E member 1 (KCNE1, P15382); Kv channel-interacting protein 2 (KCNIP2, Q9NS61); Potassium voltage-gated channel subfamily E member 2 (KCNE2, Q9Y6J6); G protein-activated inward rectifier potassium channel 1 (KCNJ3, P48549); G protein-activated inward rectifier potassium channel 4 (KCNJ5, P48544); Inward rectifier potassium channel 4 (KCNJ4, P48050); Potassium voltage-gated channel subfamily D member 3 (KCND3, Q9UK17); Potassium channel subfamily K member 1 (KCNK1, O00180); Sodium/potassium-transporting ATPase subunit alpha-2 (ATP1A2, P50993); ATP-sensitive inward rectifier potassium channel 8 (KCNJ8, Q15842); Putative Dol-P-Glc:Glc(2)Man(9)GlcNAc(2)-PP-Dol alpha-1,2-glucosyltransferase (ALG10B, Q5I7T1); Tropomyosin beta chain (TPM2, P07951); Tropomyosin alpha-1 chain (TPM1, P09493)

Metabolites
Adenosine diphosphate; Adenosine triphosphate; Calcium; Metoprolol; Phosphate; Potassium; Sodium; Water

Steps
1. Transport: 3 Sodium [Extracellular Space] + Calcium [Cytosol] => Calcium [Extracellular Space] + 3 Sodium [Cytosol]; transporter: Sodium/calcium exchanger 1 (SLC8A1)
2. Transport: Potassium [Cytosol] => Potassium [Extracellular Space]; transporter: Potassium channel subfamily K member 1 (KCNK1), ATP-sensitive inward rectifier potassium channel (IKATP) (KCNJ8, ABCC8, KCNJ11, ABCC9), Voltage-gated rapid delayed rectifying potassium channel (IKr) (KCNE2, KCNH2, ALG10B), Inward rectifier potassium channel (IK1) (KCNJ2, KCNJ4), Voltage-gated slow delayed rectifying potassium channel (IK5) (KCNQ1, KCNE1), Voltage-gated ultra rapid delayed rectifying potassium channel (DLG1, KCNA5), Voltage-gated rapidly activating transient outward delayed rectifying potassium channel (IKto) (KCNIP2, KCND3), Acetylcholine-activated potassium channel (IKACh) (KCNJ5, KCNJ3)
3. Transport: Sodium [Extracellular Space] + Potassium [Cytosol] => Sodium [Cytosol] + Potassium [Extracellular Space]; transporter: Potassium/sodium hyperpolarization-activated cyclic nucleotide-gated channel 4 (HCN4)
4. Transport: 3 Sodium [Cytosol] + 2 Potassium [Extracellular Space] => 3 Sodium [Extracellular Space] + 2 Potassium [Cytosol]; transporter: Sodium/potassium ATPase (ATP1B2, ATP1A1, ATP1B1, FXYD2, ATP1A4, ATP1A2, ATP1B3, ATP1A3)
5. Transport: Sodium [Extracellular Space] => Sodium [Cytosol]; transporter: Voltage-gated sodium channel (INa) (SCN5A, SNTB1, SNTB2, SNTA1)
6. Transport: Calcium [Extracellular Space] => Calcium [Cytosol]; transporter: Voltage-gated T-type calcium channel (ICaT) (CACNA1G, CACNA1H), Voltage-depenent L-type calcium channel (CACNA2D2, CACNB1, CACNA1C)
7. Transport: Calcium [Cytosol] => Calcium [sarcoplasmic reticulum]; transporter: Ryanodine receptor 2 (RYR2)
8. Adenosine triphosphate [Cardiomyocyte, Cytosol] + Water [Cardiomyocyte, Cytosol] + Calcium [Cardiomyocyte, Cytosol] => Adenosine diphosphate [Cardiomyocyte, Cytosol] + Phosphate [Cardiomyocyte, Cytosol] + Calcium [Cardiomyocyte, sarcoplasmic reticulum]; catalyst: Sarcoplasmic/endoplasmic reticulum calcium ATPase 2 (ATP2A2) in sarcoplasmic reticulum; EC 3.6.3.8
9. Troponin + Calcium => Calcium_Troponin; in Cytoplasm

Regulation
Activation (+): cAMP-dependent protein kinase catalytic subunit alpha (PRKACA) [Cytosol]; cAMP-dependent protein kinase type I-alpha regulatory subunit (PRKAR1A) [Cytosol]; G-protein signalling cascade; Beta-1 adrenergic receptor (ADRB1) [Cell Membrane]
Activation (+): cAMP-dependent protein kinase catalytic subunit alpha (PRKACA) [Cytosol]; cAMP-dependent protein kinase catalytic subunit alpha activates Voltage-depenent L-type calcium channel; Voltage-depenent L-type calcium channel (CACNA2D2, CACNA1C, CACNB1) [Cell Membrane]
Activation (+): cAMP-dependent protein kinase catalytic subunit alpha (PRKACA) [Cytosol]; cAMP-dependent protein kinase catalytic subunit alpha activates Ryanodine receptor 2; Ryanodine receptor 2 (RYR2) [sarcoplasmic reticulum]
Activation (+): Calcium [Cytosol]; Calcium activates Ryanodine receptor 2; Ryanodine receptor 2 (RYR2) [sarcoplasmic reticulum]
Inhibition (-): Metoprolol; Metoprolol Inhibition of Beta-1 adrenergic receptor; Beta-1 adrenergic receptor (ADRB1)
Activation (+): G-protein signalling cascade; Muscarinic acetylcholine receptor M2 (CHRM2) [Cell Membrane]; Acetylcholine-activated potassium channel (IKACh) (KCNJ5, KCNJ3)
Inhibition (-): Cardiac phospholamban inhibits Sarcoplasmic/endoplasmic reticulum calcium ATPase 2; Sarcoplasmic/endoplasmic reticulum calcium ATPase 2 (ATP2A2); Cardiac phospholamban (PLN) [sarcoplasmic reticulum]
[Calcium:Troponin] activates (+) Tropomyosin (TPM1, TPM2)

Linked pathways
Muscle Contraction via Tropomyosin; G-protein signalling cascade; Cardiac phospholamban inhibits Sarcoplasmic/endoplasmic reticulum calcium ATPase 2; Metoprolol Inhibition of Beta-1 adrenergic receptor; cAMP-dependent protein kinase catalytic subunit alpha activates Voltage-depenent L-type calcium channel; cAMP-dependent protein kinase catalytic subunit alpha activates Ryanodine receptor 2; Calcium activates Ryanodine receptor 2

References
PMID 2825170, PMID 10477438, PMID 15164054, PMID 2430951, PMID 7536695, PMID 14702039, PMID 12953268, PMID 12539047, PMID 15174025

Pathway: Metoprolol Action Pathway (SMP0000302, PW000370)